A lipid-related gene of Macaca mulatta (LIPID MAPS Proteome Database).

The entry described above is APOL6, apolipoprotein L6-like (Macaca mulatta).